Potential mitochondrial derangements that may be present in pulmonary hypertension are many and varied
Mitochondrial dysfunction and pulmonary hypertension: cause, effect, or both. Jeffrey D. Marshall, et al. Am J Physiol Lung Cell Mol Physiol. 2018 May 1;314(5):L782-L796. PMC6008129, F1

The potential mitochondrial derangements that may be present in pulmonary hypertension are many and varied. This cartoon illustrates some of the areas where molecular or targeted therapies are being explored. 1) HIF-1α pathway has been perhaps the most explored metabolic pathway in pulmonary hypertension, and has both upstream and downstream targets; 2) HIF-1α regulates expression of many genes. In this area, there have been multiple noncoding RNA molecules with potential to alter downstream gene expression; 3) upstream from HIF-1α, regulation of appropriate redox signaling through augmentation of redox enzyme SOD2 has proven effective in animal models; 4) calcium homeostasis is necessary for preventing hyperpolarization of membrane potential, and subsequent glycolytic transition; and 5) small signaling molecules derived from injured mitochondrial may prevent propagation of maladaptive phenotypes by attenuating proangiogenic and antiapoptotic responses.

Text mining of the figure suggests these Homo sapiens genes: TRPC3, UCP2, SOD2, STAT3
